Text mining of the figure suggests these Homo sapiens genes: PAEP, TYR, TYRP1

Caption: Folic pathway schematic showing the flow of metabolites and the genes that encode the enzymes involved. Metabolite abbreviations not found in the text are Phe (phenylalanine), Tyr (tyrosine), Trp (tryptophan), and GTP. The transketolase-catalyzed reaction that forms E4P is omitted on the figure for brevity.
Paper: Engineering of Bacillus subtilis for Enhanced Total Synthesis of Folic Acid. T. Zhu, et al. Appl Environ Microbiol. 2005 Nov;71(11):7122-7129. PMC1287646, F1
Pathway figure: Folic pathway schematic showing the flow of metabolites and the genes that encode the enzymes involved
